Reaction class: C1b-C2b:*-*:C1a+C1c-C1a+C2b; C1b-C2b:*-*:C1c+C5a-C2b+C2c; C1c-C2b:O1a-*:C1b+C1b-C2b+C2b; C5a-C2c:*-*:C1b+C6a+O5a-C2b+C6a+O1a
KEGG reaction class RC02676 (atom-type changes at the reaction centre, the different atoms and the matched atoms)

Substrate-product pairs
* 4-Hydroxy-2-oxohexanoic acid / 2-Hydroxy-cis-hex-2,4-dienoate
* 4-Hydroxy-2-oxohexanoic acid / (2Z,4Z)-2-Hydroxyhexa-2,4-dienoate

Reactions
* 2-Hydroxy-cis-hex-2,4-dienoate + H2O <=> 4-Hydroxy-2-oxohexanoic acid (R05864)
* 4-Hydroxy-2-oxohexanoic acid <=> (2Z,4Z)-2-Hydroxyhexa-2,4-dienoate + H2O (R09960)

Pathways
* Xylene degradation (rn00622)
* Steroid degradation (rn00984)
* Metabolic pathways (rn01100)
* Microbial metabolism in diverse environments (rn01120)
* Degradation of aromatic compounds (rn01220)

Orthologs
* 2-oxopent-4-enoate/cis-2-oxohex-4-enoate hydratase [EC:4.2.1.80 4.2.1.132] (K18364)
